Pathway: tricarboxylic acid cycle
Organism: Xiphias gladius (Swordfish) (Tetrapterus imperator)

Class: Carbohydrate metabolism

Sub-pathway: isocitrate from oxaloacetate
Step 1 of 2: Citrate synthase, mitochondrial, gene cs, UniProt Q6S9V6, EC 2.3.3.1
  oxaloacetate + acetyl-CoA + H2O = citrate + CoA + H(+) [RHEA:16845]
  Location: Mitochondrion matrix
